A KEGG ortholog group

Reactions catalysed:
- dTDP-3-amino-3,6-dideoxy-alpha-D-galactopyranose + 2 S-Adenosyl-L-methionine <=> dTDP-3-dimethylamino-3,6-dideoxy-alpha-D-galactopyranose + 2 S-Adenosyl-L-homocysteine (R09821)

Pathways:
- Polyketide sugar unit biosynthesis (map00523)
- Biosynthesis of secondary metabolites (map01110)
- Biosynthesis of nucleotide sugars (map01250)

Functional classification:
- Enzymes > 2. Transferases > 2.1  Transferring one-carbon groups > 2.1.1  Methyltransferases > 2.1.1.236  this ortholog

Name of this ortholog: dTDP-3-amino-3,6-dideoxy-alpha-D-galactopyranose N,N-dimethyltransferase
KEGG ortholog K20682
Symbol: ravNMT
EC: 2.1.1.236

Cross-references:
- COG: COG0500

References:
- Kharel MK et al. Cloning and characterization of the ravidomycin and chrysomycin biosynthetic gene clusters. Chembiochem 11:523-32 (2010) doi:10.1002/cbic.200900673
